L-valine biosynthesis in Lactococcus lactis subsp. lactis (strain IL1403) (Streptococcus lactis)

Class: Amino-acid biosynthesis

Sub-pathway: L-valine from pyruvate
Step 1 of 4: Acetolactate synthase large subunit, gene ilvB (LL1224), UniProt Q02137, EC 2.2.1.6
  2 pyruvate + H(+) = (2S)-2-acetolactate + CO2 [RHEA:25249]
  Cofactors: Mg(2+), thiamine diphosphate
Step 1 of 4: Acetolactate synthase small subunit, gene ilvH (LL1225), UniProt Q02140, EC 2.2.1.6
  2 pyruvate + H(+) = (2S)-2-acetolactate + CO2 [RHEA:25249]
Step 2 of 4: Ketol-acid reductoisomerase (NADP(+)), gene ilvC (LL1226), UniProt Q02138, EC 1.1.1.86
  (2R)-2,3-dihydroxy-3-methylbutanoate + NADP(+) = (2S)-2-acetolactate + NADPH + H(+) [RHEA:22068] PMID:23776225
  (2R,3R)-2,3-dihydroxy-3-methylpentanoate + NADP(+) = (S)-2-ethyl-2-hydroxy-3-oxobutanoate + NADPH + H(+) [RHEA:13493]
  Cofactors: Mg(2+)
  Function: Involved in the biosynthesis of branched-chain amino acids (BCAA). Catalyzes an alkyl-migration followed by a ketol-acid reduction of (S)-2-acetolactate (S2AL) to yield (R)-2,3-dihydroxy-isovalerate. In the isomerase reaction, S2AL is rearranged via a Mg-dependent methyl migration to produce 3-hydroxy-3-methyl-2-ketobutyrate (HMKB). In the reductase reaction, this 2-ketoacid undergoes a metal-dependent reduction by NADPH to yield (R)-2,3-dihydroxy-isovalerate.
  Evidence for the pathway: curator inference (PMID:1400210)
Step 3 of 4: Dihydroxy-acid dehydratase, gene ilvD (LL1223), UniProt Q02139, EC 4.2.1.9
  (2R)-2,3-dihydroxy-3-methylbutanoate => 3-methyl-2-oxobutanoate + H2O [RHEA:24809]
  (2R,3R)-2,3-dihydroxy-3-methylpentanoate => (S)-3-methyl-2-oxopentanoate + H2O [RHEA:27694]
  Cofactors: [2Fe-2S] cluster, Mg(2+)
  Function: Functions in the biosynthesis of branched-chain amino acids. Catalyzes the dehydration of (2R,3R)-2,3-dihydroxy-3-methylpentanoate (2,3-dihydroxy-3-methylvalerate) into 2-oxo-3-methylpentanoate (2-oxo-3-methylvalerate) and of (2R)-2,3-dihydroxy-3-methylbutanoate (2,3-dihydroxyisovalerate) into 2-oxo-3-methylbutanoate (2-oxoisovalerate), the penultimate precursor to L-isoleucine and L-valine, respectively.
  Evidence for the pathway: by sequence model
